# E3 ubiquitin-protein ligase synoviolin (gene SYVN1, UniProt Q86TM6, HMDBP09317, locus 11q13); also called Synovial apoptosis inhibitor 1

Organism: Homo sapiens
Type: enzyme
EC: 2.3.2.27
Location: Endoplasmic reticulum membrane; Multi-pass membrane protein
General function: Involved in protein binding
Specific function: Acts as an E3 ubiquitin-protein ligase which accepts ubiquitin specifically from endoplasmic reticulum-associated UBC7 E2 ligase and transfers it to substrates, promoting their degradation. Component of the endoplasmic reticulum quality control (ERQC) system also called ER-associated degradation (ERAD) involved in ubiquitin-dependent degradation of misfolded endoplasmic reticulum proteins. Also promotes the degradation of normal but naturally short-lived proteins such as SGK. Protects cells from ER stress-induced apoptosis. Protects neurons from apoptosis induced by polyglutamine-expanded huntingtin (HTT) or unfolded GPR37 by promoting their degradation. Sequesters TP53 in the cytoplasm and promotes its degradation, thereby negatively regulating its biological function in transcription, cell cycle regulation and apoptosis
Domains: zf-C3HC4 (PF00097)

## Associated metabolites
Adenosine monophosphate; Pyrophosphate; Adenosine triphosphate; Phosphate

## Gene Ontology
Function: ion binding; cation binding; metal ion binding; binding; transition metal ion binding; zinc ion binding; protein binding

## References
PMID 15489334, PMID 18669648, PMID 18691976, PMID 17924679, PMID 11347906, PMID 17974005, PMID 19007248, PMID 18502753, PMID 18264092, PMID 17170702, PMID 16186510, PMID 12459480, PMID 12646171, PMID 12975321, PMID 14593114, PMID 16289116, PMID 16186509, PMID 17059562, PMID 16847254, PMID 17141218, PMID 18656546